MNXR131905: succinyl-diaminopimelate desuccinylase

Reaction: L-aspartate + H(+) + L-serine = Asp-Ser + H2O
Mass and charge balanced.
Compounds:
- L-aspartate (MNXM1364497; chebi:29991), C4H6NO4, charge -1, SMILES [NH3+][C@@H](CC(=O)[O-])C(=O)[O-]
- H(+) (MNXM1; mnx:PROTON), H, charge 1, SMILES [H+]
- L-serine (MNXM737787; chebi:33384), C3H7NO3, charge 0, SMILES [NH3+][C@@H](CO)C(=O)[O-]
- Asp-Ser (MNXM727264; sabiorkM:28637), C7H12N2O6, charge 0, SMILES NC(CC(=O)O)C(O)=NC(CO)C(=O)O
- H2O (WATER; mnx:WATER), H2O, charge 0, SMILES [H]O[H]
EC numbers: 3.5.1.18 (succinyl-diaminopimelate desuccinylase)

The same reaction in each source database:
- SABIO-RK 13275: H2O + Asp-Ser = L-Aspartate + L-Serine
